CDH signalling
Organism: Homo sapiens
Source: CellChatDB v2

Ligand -> receptor pairs (+ joins subunits):
- CDH15 -> CDH15 (cell-cell contact; KEGG: hsa04514)
- CDH4 -> CDH4 (cell-cell contact; KEGG: hsa04514)
- CDH2 -> CDH2 (cell-cell contact; KEGG: hsa04514)
- CDH1 -> CDH1 (cell-cell contact; KEGG: hsa04514)
- CDH3 -> CDH3 (cell-cell contact; KEGG: hsa04514)
- CDH12 -> ITGA1+ITGB1 (cell-cell contact; PMID 34385456)

Ligand-side genes: CDH1 (Cadherin-1); CDH12 (Cadherin-12); CDH15 (Cadherin-15); CDH2 (Cadherin-2); CDH3 (Cadherin-3); CDH4 (Cadherin-4)
Receptor genes: CDH1 (Cadherin-1); CDH15 (Cadherin-15); CDH2 (Cadherin-2); CDH3 (Cadherin-3); CDH4 (Cadherin-4); ITGA1 (Integrin alpha-1); ITGB1 (Integrin beta-1)